Ketotifen
Mus musculus, Comparative Toxicogenomics Database, MeSH D007665

Effects on cell and tissue processes:
- Ketotifen affects the reaction [Doxorubicin results in increased histamine secretion mediated by immunoglobulin] (PMID 2452008)
